CDP-abequose synthase
KEGG ortholog K19632
Symbol: rfbJ
EC: 1.1.1.341

## Reactions catalysed
  CDP-4-dehydro-3,6-dideoxy-D-glucose + NADPH + H+ <=> CDP-abequose + NADP+ (R08711)

## Pathways
  O-Antigen nucleotide sugar biosynthesis (map00541)
  Metabolic pathways (map01100)
  Biosynthesis of nucleotide sugars (map01250)

## Modules
  CDP-Abe biosynthesis, Glc-1P => CDP-Abe (M01030)
